UMP1 (SGD:S000000377)
GO-CAM causal activity model. Organism: Saccharomyces cerevisiae S288C.

Annotated activities:
- UMP1 acts in DNA damage response [PMID 10975253]
- UMP1 acts in proteasome assembly [PMID 17431397]
- UMP1 has no recorded molecular function [GO_REF:0000015]
- UMP1 acts in ubiquitin-dependent protein catabolic process [PMID 9491890]
Other statements:
- UMP1 (located in cytoplasm) [PMID 11922673]
- UMP1 (located in nucleus) [PMID 11922673]